Pathway: sulfur metabolism
Organism: Mus musculus (Mouse)

Class: Energy metabolism

Member: Sulfite oxidase, mitochondrial, gene Suox, UniProt Q8R086, EC 1.8.3.1, 1.7.-.-
  sulfite + O2 + H2O => sulfate + H2O2 [RHEA:24600]
  2 nitrite + AH2 + 2 H(+) => 2 nitric oxide + A + 2 H2O [RHEA:57488]
  Cofactors: heme b, Mo-molybdopterin
  Location: Mitochondrion intermembrane space
  Evidence for the pathway: by similarity
